Characterised fungal biosynthetic genes: brassicicene C (FunBGCs)

Organism: Alternaria brassicicola ATCC 96836

Genes, in cluster order
- orf7 (BAI52803.1; 495 aa, +): cytochrome P450 monooxygenase Orf7